C30 Botryococcene (cpd31101) in ModelSEED biochemistry

formula C30H50, charge 0, mass 410.3913; SMILES C=CC(C)(/C=C/[C@H](C)CC/C=C(\C)CCC=C(C)C)CC/C=C(\C)CCC=C(C)C; InChIKey LRCNPQXZCZKGDI-BWVPLTABSA-N

KEGG C20432

Formed in:
- NADPH + H+ + Presqualene diphosphate => NADP + PPi + C30 Botryococcene (rxn40071, EC 1.3.1.97)
- S-Adenosyl-homocysteine + H+ + showacene => S-Adenosyl-L-methionine + C30 Botryococcene (rxn40072, EC 2.1.1.263)
- S-Adenosyl-homocysteine + H+ + 20-Methyl-21,22-didehydro-20,21-dihydrobotryococcene => S-Adenosyl-L-methionine + C30 Botryococcene (rxn40074)
Consumed in:
- 2 S-Adenosyl-L-methionine + C30 Botryococcene => 2 S-Adenosyl-homocysteine + 2 H+ + 3,20-Dimethyl-1,2,21,22-tetradehydro-2,3,20,21-tetrahydrobotryococcene (rxn40076)